A drug

[Properties]
Formula: C40H43N7O7S. 2H2O
Exact mass: 801.3156
Mol weight: 801.91

[Efficacy]
Antiviral, Protease inhibitor

[Targets]
HCV NS3/4A protease

[Pathways of the targets]
Viral genome structure (ko03230)
Viral replication (ko03240)
Hepatitis C (ko05160)

[Class]
Antiviral
DG03198  Anti-HCV agent
DG02001  HCV NS3/4A protease inhibitor

Name of this drug: Paritaprevir hydrate (JAN)
KEGG drug D10597
Also called: Paritaprevir dihydrate

[Classification]
Drug groups > Antiviral > DG03198  Anti-HCV agent > DG02001  HCV NS3/4A protease inhibitor > DG01820  Paritaprevir
Antimicrobials > Antivirals > Polyprotein cleavage inhibitor > HCV NS3/4A inhibitor

[Comment]
Treatment of hepatitis C
Chemical structure group: DG01820

[Cross-references]
CAS: 1456607-71-8
PubChem: 254741559
